MNXR112581: R09144

Reaction: trichloroepoxyethane = glyoxylate
Not balanced or not checked.
Compounds:
- trichloroepoxyethane (MNXM3722; chebi:28888), C2HCl3O, charge 0, SMILES ClC1OC1(Cl)Cl
- glyoxylate (MNXM69; chebi:36655), C2HO3, charge -1, SMILES O=CC(=O)[O-]

The same reaction in each source database:
- KEGG R09144: TCE epoxide <=> Glyoxylate
- ModelSEED rxn16006 (R09144): TCE epoxide = Glyoxalate
